Automatic matches of the figure's words to Homo sapiens gene names (unchecked): FGFRL1, FGFR1, GCK, MAP4K2, FAM20C, PKM, PKLR, DECR1

Caption: Model of laminin-induced FGFR5 expression leading to enhanced beta-cell glucose metabolism. (A) Islet vasculature: Endothelial cells (ECs) and pericytes form the islet vasculature, and deposit and remodel islet basement membrane. Varied localization and/or phenotype of EC/pericytes establishes the beta-cell microenvironment. Our data show upregulation of beta-cell FGFR5 induced by binding to laminin matrix. (B) Heterocomplex formation: Upregulation of FGFR5 protein at the cell membrane results in formation of a 2:1 heterocomplex of FGFR5:FGFR1 previously shown to depend on the C-terminus of FGFR5. (C) Glycolysis and maturation: FGFR5/FGFR1 signaling induces expression of the functional maturity marker UCN3 as well as rate-limiting enzymes of glycolysis (PKM2, GCK). (D) Multiple studies done by our lab have now highlighted the role of ECM in regulating FGFR expression. Future studies will focus on examining the mechanism underlying this signaling pathway. (E) To develop this model in greater detail, future studies will also look at the signaling pathways underlying the intracellular transcriptional and metabolic changes we have observed with FGFR5 expression. (F) Lastly, more work must be done to understand how changes in the microenvironment impact beta-cells. This includes how ECM remodeling by ECs and pericytes affects beta-cell metabolism and maturity and the specific mechanisms of FGFR-regulated intracellular signaling. (Made in ©BioRender—biorender.com).
Paper: Laminin matrix regulates beta-cell FGFR5 expression to enhance glucose-stimulated metabolism. Vidhant Pal, et al. Sci Rep. 2022;12:6110. PMC9005713, F8
Pathway figure: Laminin matrix regulates beta-cell FGFR5 expression to enhance glucose-stimulated metabolism
